Organisms with evidence: Escherichia coli str. K-12 substr. MG1655
Source: MetaCyc

Reaction steps:
1. ATP + L-aspartate + ammonium => diphosphate + AMP + L-asparagine + H+ (EC 6.3.1.1)
   enzyme: asparagine synthetase [Escherichia coli], encoded by asnA (b3744); cofactors: Mg2+; inhibited by AMP (competitive), ammonia (competitive), L-asparagine (competitive); located in cytosol
   enzyme: L-aspartate:ammonia ligase (AMP-forming) [Escherichia coli], encoded by asnB (b0674); cofactors: Mg2+; located in cytosol

Genes (2): asnA, asnB

This is the pathway L-asparagine biosynthesis II

Identifier: ASPARAGINESYN-PWY
Synonyms: L-asparagine - L-aspartate pathway
Pathway class: L-asparagine Biosynthesis
Part of: superpathway of L-aspartate and L-asparagine biosynthesis; superpathway of L-asparagine biosynthesis
Expected taxonomic range: Eukaryota; Bacteria
